Probable electron transfer flavoprotein-ubiquinone oxidoreductase, mitochondrial (CIR2, YOR356W, UniProt Q08822); also called ETF-QO, ETF-ubiquinone oxidoreductase, Electron-transferring-flavoprotein dehydrogenase, ETF dehydrogenase

Organism: Saccharomyces cerevisiae S288C
EC: 1.5.5.1
Location: Mitochondrion inner membrane
General function: Involved in iron-sulfur cluster binding
Specific function: Accepts electrons from ETF and reduces ubiquinone

Metabolites:
Ubiquinone Q1

Gene Ontology:
Function: electron-transferring-flavoprotein dehydrogenase activity; catalytic activity; oxidoreductase activity; oxidoreductase activity, acting on the CH-NH group of donors; oxidoreductase activity, acting on the CH-NH group of donors, quinone or similar compound as acceptor
Process: metabolic process; oxidation reduction

References:
PMID 9169874, PMID 11502169, PMID 14562095, PMID 14562106, PMID 14576278